Causal activity model. Organism: Danio rerio.

1. activity of htr7a [mutant phenotype: PMID 36961387]
   is causally upstream of or within melanin biosynthetic process [mutant phenotype: PMID 36961387]
2. activity of htr7b [mutant phenotype: PMID 36961387]
   is causally upstream of or within melanin biosynthetic process [mutant phenotype: PMID 36961387]

Gene products: htr7a, htr7b

Model: melanin biosynthesis enabled by htr7a/b Drer